Candidate Homo sapiens genes, from OCR of the figure and alias matching: LATS1, NEDD4, PMEPA1

Caption: PMEPA1a promotion of tumor progression is mediated by Hippo signaling. PMEPA1a promotes tumor growth by facilitating degradation of LATS1, an important tumor suppressor protein inhibiting activity of YAP, a transcriptional activator of growth promoting genes. In cells overexpressing PMEPA1a, YAP is activated due to the loss of LATS1, while PMEPA1a depletion lead to increased YAP phosphorylation at ser-127 and foster cytoplasmic sequestration, causing inhibited phenotypes
Paper: PMEPA1 isoform a drives progression of glioblastoma by promoting protein degradation of the Hippo pathway kinase LATS1. Jianxiong Ji, et al. Oncogene. 2020;39(5):1125-1139. PMC6989403, Fig. 8
Pathway figure: PMEPA1a promotion of tumor progression is mediated by Hippo signaling
